BTD (Homo sapiens): relations recorded in Recon X
These relations were computed from reaction records, so a cited paper may support only one of the underlying steps.

BTD catalyses a step that precedes the step catalysed by HLCS [PMID 7842009, 12459313, 15059618]; SLC19A3 [PMID 7509806, 8001986, 12459313, 14770311, 15623830]; SLC22A5 [PMID 7509806, 8001986, 11133652, 12459313, 12719981]; SLC25A15 [PMID 12459313, 14598172, 15059618]; SLC25A2 [PMID 12459313, 14598172, 15059618]; SLC38A4 [PMID 1348489, 7509806, 7534987, 8001986, 8954799, 11342143 and 6 more]; SLC3A1 [PMID 12459313, 14770310, 15059618]; SLC3A2 [PMID 12459313, 14770310, 15059618]; SLC6A14 [PMID 7509806, 8001986, 11133652, 12459313, 12719981, 18195088]; SLC7A1 [PMID 1348489, 7509806, 7534987, 8001986, 8954799, 11342143 and 6 more]; SLC7A2 [PMID 1348489, 7509806, 7534987, 8001986, 8954799, 11342143 and 6 more]; SLC7A3 [PMID 1348489, 7509806, 7534987, 8001986, 8954799, 11342143 and 6 more]; SLC7A5 [PMID 7509806, 8001986, 12459313, 14770309, 14770310, 15059618]; SLC7A6 [PMID 7509806, 8001986, 12459313, 14770309, 14770310, 15059618]; SLC7A7 [PMID 12459313, 14770310, 15059618].
BTD controls consumption of biocytin [PMID 5867120, 6883721, 7509806, 7550325, 7758201, 8001986 and 8 more].
BTD controls production of L-lysinium(1+) [PMID 5867120, 6883721, 7509806, 7758201, 8001986, 8593541 and 4 more]; biotin [PMID 5867120, 6883721, 7509806, 7758201, 8001986, 8593541 and 4 more].